Organism: Schizosaccharomyces pombe
Source: iPTMnet
Note: the organism is that of the substrates

Substrates (phosphorylation sites) (1):
- gad8 (serine/threonine protein kinase (AGC family) Gad8): S527 (UniProt); S546 (UniProt); PMID 12805221

Enzyme: TORC2
